IL31: pathway-derived functional interactions
Reactome functional interaction network. Organism: Homo sapiens.

IL31 is functionally linked, without direction, to [same complex, shared input] JAK1, OSMR.
IL31 is functionally linked, without direction, to [same complex] IL31RA.